Reactions of EC class 1.20.9 outside named pathways (BKMS-react)

1. Arsenite + H2O + 2 Ferricytochrome c <=> Arsenate ion + 2 Ferrocytochrome c + 2 H+
   enzyme: arsenate reductase (azurin) (EC 1.20.9.1)
   note: natural substrates, protein
   ids: